Staurosporine
Oncorhynchus mykiss, Comparative Toxicogenomics Database, MeSH D019311

Interactions in context:
- Staurosporine inhibits the reaction [iprodione results in increased expression of CYP1A3 mRNA] (PMID 15820101)
- Staurosporine inhibits the reaction [Fungicides, Industrial results in increased expression of CYP1A5 mRNA] (PMID 15820101)
